Organism: Homo sapiens

Complexes listed under this subunit:
1. [this subunit] x2 [PDB; PDB:8uc5, PDB:7zdn, PDB:6ybm, PDB:5a0e, PDB:2z6w]

Subunit: PPIF